Fhl2 (MGI:MGI:1338762)
Organism: Mus musculus
Type: Gene Ontology causal activity model

Annotated activities:
- Fhl2 acts causally upstream of or within regulation of transcription by RNA polymerase II (input Nr0b1) [direct assay: PMID 12151099]
Other statements:
- Fhl2 (located in nucleus) [direct assay: PMID 15509787]